A biochemical reaction

Equation
D-Glucose + NADP+ <=> 6-Dehydro-D-glucose + NADPH + H+

Compounds
NADPH (C00005, C21H30N7O17P3)
NADP+ (C00006, C21H29N7O17P3)
D-Glucose (C00031, C6H12O6)
H+ (C00080, H)
6-Dehydro-D-glucose (C22508, C6H10O6)

Substrate-product pairs
D-Glucose / 6-Dehydro-D-glucose (RC00450)

Pathways
Sulfoquinovose metabolism (map00566)
Metabolic pathways (map01100)

Modules
Sulfoquinovose degradation, sulfoquinovose => glucose (M01051)

Name of this reaction: D-glucose:NADP+ 6-oxidoreductase
KEGG reaction R12997

Enzymes
6-dehydroglucose reductase (EC 1.1.1.432)

Orthologs
6-dehydroglucose reductase (smoB, squF, K26057)
